Pathway figure: DSBR pathways and the effect of RAD51 paralog loss on pathway choice
Paper: RAD51 paralogs promote genomic integrity and chemoresistance in cancer by facilitating homologous recombination. Janelle Louise Harris, et al. Ann Transl Med. 2018 Dec;6(Suppl 2):S122. PMC6330604, Figure 1
Possible Homo sapiens genes, matched automatically to the figure's text: MDC1, ATM, MRE11, BRCA2, RAD51

Caption: DSBR pathways and the effect of RAD51 paralog loss on pathway choice. (A) Schematic of homologous recombination. Double strand breaks are detected by the sensor protein MDC1, which recruits the ATM dimer. ATM autophosphorylates, becomes a monomer and then phosphorylates H2A.X, which serves as a recruitment signal for additional complexes including exonucleases. Exonucleases resect the broken ends in a 5' to 3' direction to generate 3' overhanging ssDNA fibres, which are then coated with RPA. BRCA2 loads RAD51 onto the fibres by exchanging it with RPA. The RAD51-ssDNA fibres are remodelled and stabilized by RAD51 paralogs, and filaments are engaged in homology searching the genome. RAD51 catalyses the annealing of the ssDNA fibres to their homologous template for resynthesis. The junction structure is then resolved and ligated to generate intact duplex. (B) Schematic of alternative DSBR mechanisms: (i) alt-NHEJ. Binding of the KU70/80 heterodimer to the break recruits DNA-PK or PARP-1 and their associated end processing factors. Once 3' hydroxyl and 5' phosphate termini are restored ends are blunt-ligated; (ii) SSA. Regions of microhomology between ssDNA fibres are annealed, generating 3' overhanging flaps. These are cleaved by structure-specific endonucleases and the remaining gaps are filled and ligated; (iii) SDSA. Single strand invasion occurs as in HR, but only one end of a break aligns with a homologous template for polymerase extension. The newly synthesized DNA is then melted from its template and annealed to the existing 3' ssDNA overhang on the other break end; (iv) effect of RAD51 loading defects on pathway choice. RAD51 paralog or BRCA2 deficiency lead to instability or loss of RAD51 ssDNA fibres. Without RAD51 fibres HR cannot be completed and alternative error prone repair mechanisms are engaged. In these circumstances PARP-dependent alt-NHEJ is a critical repair mechanism. Chemical inhibition of PARP causes an overuse of classical DNA-PK driven NHEJ with subsequent cytotoxic deletions and chromosome structural aberrations. NHEJ, non-homologous end joining; ssDNA, single-stranded DNA; SSBR, single strand break repair; DSBR, double strand break repair; RPA, replication protein A; SSA, single strand annealing; SDSA, synthesis dependent strand annealing; HR, homologous recombination; DDR, DNA damage repair.
